Unnatural Biosynthesis by an Engineered Microorganism with Heterologously Expressed Natural Enzymes and an Artificial Metalloenzyme
Unnatural Biosynthesis by an Engineered Microorganism with Heterologously Expressed Natural Enzymes and an Artificial Metalloenzyme. Jing Huang, et al. Nat Chem. ;13(12):1186-1191. PMC8879416, F1

A schematic representation of a reaction sequence to produce an unnatural terpenoid by combining a heterologously expressed natural biosynthetic pathway and an ArM in E. coli.
